Regulon: GlpR regulon
Species: Desulfovibrio vulgaris Hildenborough
Database: RegPrecise 3
Biological process: Glycerol utilization
Effector: Glycerol 3-phosphate
Regulator family: DeoR
Regulator locus tag: DVU3131
Regulog: GlpR - Desulfovibrionales
Regulator type: Transcription factor
Size: 4 genes in 1 operons
Method: comparative genomics reconstruction; positions are relative to the first gene's start codon

Regulated operons:
- glpR-glpD-glpF-glpK. Sites: GTTTACATATGTTCAG at -316 (score 5); AATACCAAATGTCTTT at -204 (score 4.1). Genes: glpR (DVU3131): Glycerol utilization transcriptional regulator, DeoR family; glpD (DVU3132): Aerobic glycerol-3-phosphate dehydrogenase (EC 1.1.5.3); glpF (DVU3133): Glycerol uptake facilitator protein; glpK (DVU3134): Glycerol kinase (EC 2.7.1.30).
